Pathway figure: Predicted growth signaling pathway in Hyb based on the regulation of actin cytoskeleton of the Kyoto Encyclopedia of Genes and Genome (KEGG) pathway database
Paper: Combining full-length transcriptome sequencing and next generation sequencing to provide insight into the growth superiority of the hybrid grouper (Cromileptes altivelas (♀) × Epinephelus lanceolatus (♂)). Liu Cao, et al. PLoS One. 2024;19(10). PMC11463768, F9
Candidate Homo sapiens genes, from OCR of the figure and alias matching: KRAS, HRAS, NRAS, FGFR3, PIK3CA, PIK3CB, PIK3CD, PIK3CG, PIK3R3, PIK3R4, PIK3R5, PIK3R6, PIK3R1, PIK3R2, ZHX2, ARAF, BRAF, RAF1, AKT1, RAC1, RAC2, RAC3, RHOG, ROCK1, ROCK2, PAK1, PAK2, PAK3, PAK4, PAK5, PAK6, MYLK, MYLK2, MYLK3, ACTN1, ACTN2, ACTN3, ACTN4, PFN1, PFN2, PFN3, PFN4, PTEN, ACTC1, ACTA1, ACTA2, ACTB, ACTG1, ACTG2

Caption: Genes marked red are verified by qRT-PCR
